EC 1.10.3.2: laccase (BRENDA) (part 12 of 24)
Reaction: 4 benzenediol +

Protein in Agrocybe pediades: studied in [Aza 2021]
Substrates and products in Agrocybe pediades: 2,2'-azino-bis(3-ethylbenzothiazoline-6-sulfonic acid) + O2 -> (not stated) [Aza 2021]; 2,2'-azino-bis(3-ethylbenzothiazoline-6-sulfonic acid) + O2 -> AH40210 [Aza 2021]; 2,6-dimethoxyphenol + O2 -> (not stated) [Aza 2021]; 2,6-dimethoxyphenol + O2 -> AH40210 [Aza 2021]; Evans Blue + O2 activity with mutant enzyme V159E/N398D; products: (not stated) [Aza 2021]; guaiacol + O2 -> (not stated) [Aza 2021]; guaiacol + O2 -> AH40210 [Aza 2021]; N,N-dimethyl-1,4-phenylenediamine + O2 -> (not stated) [Aza 2021]; N,N-dimethyl-1,4-phenylenediamine + O2 -> AH40210 [Aza 2021]; p-phenylenediamine + O2 -> (not stated) [Aza 2021]; p-phenylenediamine + O2 -> AH40210 [Aza 2021]
Metals and ions in Agrocybe pediades: copper multicopper oxidase [Aza 2021]
Inhibitors (-) in Agrocybe pediades: acetone mutant enzyme V159E/N398D [Aza 2021]; DMSO mutant enzyme V159E/N398D [Aza 2021]; EDTA mutant enzyme V159E/N398D [Aza 2021]; ethanol mutant enzyme V159E/N398D [Aza 2021]; NaCl mutant enzyme V159E/N398D [Aza 2021]; NaF mutant enzyme V159E/N398D [Aza 2021]; SDS mutant enzyme V159E/N398D [Aza 2021]
Localisation in Agrocybe pediades: extracellular secreted by the fungus during lignocellulose degradation [Aza 2021]
Post-translational modification in Agrocybe pediades: glycoprotein existence of three N-glycosylation sites in the laccase and their distinct effect on the secretion or catalytic activity of the enzyme is demonstrated [Aza 2021]
Variants in Agrocybe pediades: N398D twice better activity at pH 6 and 1.2fold improvement at pH 3 [Aza 2021]; V159E two-fold improvement in the laccase activity detected at pH 3 and 6. Lower thermotolerance than native enzyme [Aza 2021]; V159E/N398D 1.4fold higher activity than mutant enzyme V159E and 2.6fold higher activity than mutant enzyme N398D with 2,2'-azino-bis(3-ethylbenzothiazoline-6-sulfonic acid) as substrate. Lower thermotolerance than native enzyme [Aza 2021]; V159E/N398D/I453F/M454L parental-like activity at both pH values. Lower thermotolerance than native enzyme [Aza 2021]; V159E/N398D/I453L/M454L 1.3fold TAI at pH 3 and lower activity (0.8fold) than mutant enzyme V159E/N398D. Lower thermotolerance than native enzyme [Aza 2021]
Cloning in Agrocybe pediades: expressed in Saccharomyces cerevisiae using an improved signal peptide previously obtained and enzyme directed evolution [Aza 2021]
KM (mM) in Agrocybe pediades: 0.0045 2,2'-azino-bis(3-ethylbenzothiazoline-6-sulfonic acid) pH 3, temperature not specified in the publication, mutant enzyme V159E [Aza 2021]; 0.0046 2,2'-azino-bis(3-ethylbenzothiazoline-6-sulfonic acid) pH 3, temperature not specified in the publication, mutant enzyme V159E/N398D [Aza 2021]; 0.016 2,6-dimethoxyphenol pH 5, temperature not specified in the publication, mutant enzyme V159E [Aza 2021]; 0.08 2,6-dimethoxyphenol pH 5, temperature not specified in the publication, mutant enzyme V159E/N398D [Aza 2021]; 0.53 N,N-dimethyl-1,4-phenylenediamine pH 4, temperature not specified in the publication, mutant enzyme V159E [Aza 2021]; 1.7 N,N-dimethyl-1,4-phenylenediamine pH 4, temperature not specified in the publication, mutant enzyme V159E/N398D [Aza 2021]
Temperature Stability [°C] in Agrocybe pediades: 61.7 T50-value, mutant enzyme V159E/N398D/I453F/M454L [Aza 2021]; 62.5 T50-value, mutant enzyme V159E/N398D/I453L/M454L [Aza 2021]; 65.8 T50-value, mutant enzyme V159E [Aza 2021]; 65.8 T50-value, mutant enzyme V159E/N398D [Aza 2021]; 68.8 T50-value, mutant enzyme N398D [Aza 2021]; 69.9 T50-value, wild-type enzyme [Aza 2021]
kcat (1/s) in Agrocybe pediades: 0.0046 2,2'-azino-bis(3-ethylbenzothiazoline-6-sulfonic acid) pH 3, temperature not specified in the publication, mutant enzyme V159E/N398D [Aza 2021]; 0.08 2,6-dimethoxyphenol pH 5, temperature not specified in the publication, mutant enzyme V159E/N398D [Aza 2021]; 1.7 N,N-dimethyl-1,4-phenylenediamine pH 4, temperature not specified in the publication, mutant enzyme V159E/N398D [Aza 2021]; 6 2,6-dimethoxyphenol pH 5, temperature not specified in the publication, mutant enzyme V159E [Aza 2021]; 33 2,2'-azino-bis(3-ethylbenzothiazoline-6-sulfonic acid) pH 3, temperature not specified in the publication, mutant enzyme V159E [Aza 2021]; 56 N,N-dimethyl-1,4-phenylenediamine pH 4, temperature not specified in the publication, mutant enzyme V159E [Aza 2021]
pH Optimum in Agrocybe pediades: 3 oxidation of 2,2'-azino-bis(3-ethylbenzothiazoline-6-sulfonic acid) [Aza 2021]; 4 oxidation of 2,6-dimethoxyphenol [Aza 2021]
IC50 (mM) in Agrocybe pediades: 0.051 pH and temperature not specified in the publication, mutant enzyme V159E/N398D Agrocybe pediades NaF 0.7 pH and temperature not specified in the publication, mutant enzyme V159E/N398D Agrocybe pediades SDS 74 pH and temperature not specified in the publication, mutant enzyme V159E/N398D Agrocybe pediades NaCl 90 pH and temperature not specified in the publication, mutant enzyme V159E/N398D Agrocybe pediades EDTA [Aza 2021]
kcat/KM (1/mM/s) in Agrocybe pediades: 107 N,N-dimethyl-1,4-phenylenediamine pH 4, temperature not specified in the publication, mutant enzyme V159E [Aza 2021]; 371 2,6-dimethoxyphenol pH 5, temperature not specified in the publication, mutant enzyme V159E [Aza 2021]; 388 N,N-dimethyl-1,4-phenylenediamine pH 4, temperature not specified in the publication, mutant enzyme V159E/N398D [Aza 2021]; 1490 2,6-dimethoxyphenol pH 5, temperature not specified in the publication, mutant enzyme V159E/N398D [Aza 2021]; 7391 2,2'-azino-bis(3-ethylbenzothiazoline-6-sulfonic acid) pH 3, temperature not specified in the publication, mutant enzyme V159E [Aza 2021]; 75500 2,2'-azino-bis(3-ethylbenzothiazoline-6-sulfonic acid) pH 3, temperature not specified in the publication, mutant enzyme V159E/N398D [Aza 2021]

Protein in Aquisalibacillus elongatus: studied in [Rezaei 2017, Khatami 2022]
Substrates and products in Aquisalibacillus elongatus: 2,2-azino-bis-(3-ethylbenzthiazoline-6-sulfonic acid) + O2 -> ? [Rezaei 2017]; 2,5-xylidine + O2 -> ? [Rezaei 2017]; 2,6-dimethoxyphenol + O2 -> ? [Rezaei 2017]; catechol + O2 -> ? [Rezaei 2017]; gallic acid + O2 -> ? [Rezaei 2017]; guaiacol + O2 -> ? [Rezaei 2017]; hydroquinone + O2 -> ? [Rezaei 2017]; L-DOPA + O2 -> ? [Rezaei 2017]; L-tyrosine + O2 -> ? [Rezaei 2017]; pyrogallol + O2 -> ? [Rezaei 2017]; syringaldazine + O2 -> ? [Rezaei 2017]; tannic acid + O2 -> ? [Rezaei 2017]
KM in Aquisalibacillus elongatus: 0.0082 mM for 2,6-dimethoxyphenol (pH 8.0, 40°C) [Rezaei 2017]; 0.0145 mM for pyrogallol (pH 8.0, 40°C) [Rezaei 2017]; 0.0161 mM for syringaldazine (pH 7.0, 40°C) [Rezaei 2017]; 0.0161 mM for 2,5-xylidine (pH 7.0, 40°C) [Rezaei 2017]; 0.0251 mM for Tannic acid (pH 7.0, 40°C) [Rezaei 2017]; 0.0392 mM for 2,2-azino-bis-(3-ethylbenzthiazoline-6-sulfonic acid) (pH 6.0, 40°C) [Rezaei 2017]; 0.0514 mM for gallic acid (pH 7.0, 40°C) [Rezaei 2017]; 0.0518 mM for L-tyrosine (pH 7.0, 40°C) [Rezaei 2017]; 0.0686 mM for hydroquinone (pH 7.0, 40°C) [Rezaei 2017]; 0.0773 mM for catechol (pH 9.0, 40°C) [Rezaei 2017]; 0.102 mM for L-Dopa (pH 7.0, 40°C) [Rezaei 2017]; 0.367 mM for guaiacol (pH 8.0, 40°C) [Rezaei 2017]
kcat in Aquisalibacillus elongatus: 56.3 s-1 for guaiacol (pH 8.0, 40°C) [Rezaei 2017]; 284.4 s-1 for 2,5-xylidine (pH 7.0, 40°C) [Rezaei 2017]; 318.8 s-1 for L-Dopa (pH 7.0, 40°C) [Rezaei 2017]; 412.5 s-1 for catechol (pH 9.0, 40°C) [Rezaei 2017]; 443.8 s-1 for hydroquinone (pH 7.0, 40°C) [Rezaei 2017]; 462.5 s-1 for L-tyrosine (pH 7.0, 40°C) [Rezaei 2017]; 675 s-1 for gallic acid (pH 7.0, 40°C) [Rezaei 2017]; 918.8 s-1 for syringaldazine (pH 7.0, 40°C) [Rezaei 2017]; 1009.4 s-1 for 2,6-dimethoxyphenol (pH 8.0, 40°C) [Rezaei 2017]; 1231.3 s-1 for pyrogallol (pH 8.0, 40°C) [Rezaei 2017]; 1471.9 s-1 for Tannic acid (pH 7.0, 40°C) [Rezaei 2017]; 2150 s-1 for 2,2-azino-bis-(3-ethylbenzthiazoline-6-sulfonic acid) (pH 6.0, 40°C) [Rezaei 2017]
Specific activity in Aquisalibacillus elongatus: 498.9 µmol/min/mg (pH 8.0, 40°C, substrate: 2,6-dimethoxyphenol) [Rezaei 2017]
Localisation in Aquisalibacillus elongatus: extracellular [Rezaei 2017]
Post-translational modification in Aquisalibacillus elongatus: glycoprotein (carbohydrate content: 8.1%) [Rezaei 2017]
Subunits in Aquisalibacillus elongatus: monomer (1 * 75000, nondenaturing PAGE) [Rezaei 2017]
Molecular weight in Aquisalibacillus elongatus: 75000 Da (nondenaturing PAGE) [Rezaei 2017]
pH optimum in Aquisalibacillus elongatus: 6 (substrate: 2,2-azino-bis-(3-ethylbenzthiazoline-6-sulfonic acid)) [Rezaei 2017]; 7 (substrate: syringaldazine) [Rezaei 2017]; 8 (substrate: 2,6-dimethoxyphenol) [Rezaei 2017]
Temperature optimum in Aquisalibacillus elongatus: 40 °C (substrates: 2,2-azino-bis-(3-ethylbenzthiazoline-6-sulfonic acid), syringaldazine or 2,6-dimethoxyphenol) [Rezaei 2017]
pI in Aquisalibacillus elongatus: 6.8 (isoelectric focusing) [Rezaei 2017]
pH stability in Aquisalibacillus elongatus: 5-10 (stable at pH 5.0-10.0. Activity is drastically reduced at pH values lower than 5.0 after 6 h incubation) [Rezaei 2017]
Thermal stability in Aquisalibacillus elongatus: 25-45 °C (stable) [Rezaei 2017]
Organic solvents in Aquisalibacillus elongatus: diethylene triamine (amongst 42 solvents tested, significant deactivation is observed only in the presence of diethylene triamine (less than 50% of activity retains after 6 h incubation), which is probably due to the stripping-off of the crucial bound-water monolayer from the enzyme molecule essential for its activity) [Rezaei 2017]
Purification in Aquisalibacillus elongatus: one-step purification [Rezaei 2017]
Application in Aquisalibacillus elongatus: industry (delignification of sugar beet pulp. Delignification pretreatment is the most challenging and critical step in the recycling process of lignocellulosic materials as the most abundant natural resources on the earth and has a large impact on cellulose extraction, cellulose digestibility, and downstream costs. Amongst the various delignification strategies, the enzymatic method has been demonstrated as a promising eco-friendly process with no inhibitor generation, although it is not highly efficient) [Rezaei 2017]; environmental protection (laccases are very important in removing environmental pollutants, detoxification from wastewater) [Khatami 2022]; industry (application of laccases in chemical processes and industrial usages, such as bioremediation, nanobiotechnology, woodworking industries, bleaching of paper pulp, dyeing in the textile industry) [Khatami 2022]

Protein in Botrytis cinerea: studied in [Zouari 1987, Forootanfar 2016]; two different forms induced by gallic acid and grape juice, resp. [Marbach 1984, Gigi 1981]
Substrates and products in Botrytis cinerea: 1,2,4-benzenetriol + O2 -> ? [Zouari 1987]; 1-naphthol + O2 -> ? + H2O [Zouari 1987]; 2 catechol + O2 -> 2 6-hydroxycyclohexa-2,4-dienone + 2 H2O [Zouari 1987]; 2-naphthol + O2 -> ? + H2O [Zouari 1987]; 3,5-dimethoxy-hydroxy-benzaldazine + O2 -> ? + H2O [Zouari 1987]; 4,5-dimethyl-o-phenylenediamine + O2 -> ? + H2O [Zouari 1987]; 4-amino-N,N'-dimethylaniline + O2 -> ? + H2O [Zouari 1987]; 4-methylcatechol + O2 -> 6-hydroxy-4-methylcyclohexa-2,4-dienone + H2O [Zouari 1987, Marbach 1984]; ascorbate + O2 -> ? [Zouari 1987]; caffeic acid + O2 -> ? [Zouari 1987, Marbach 1984]; gallic acid + O2 -> ? [Zouari 1987, Marbach 1984]; guaiacol + O2 -> 6-methoxycyclohexa-2,4-dienone + H2O [Zouari 1987]; overview [Zouari 1987]; o-cresol + O2 -> 6-hydroxy-2-methylcyclohexa-2,4-dienone + H2O [Zouari 1987]; p-cresol + O2 -> 6-hydroxy-4-methylcyclohexa-2,4-dienone + H2O [Zouari 1987, Marbach 1984]; p-phenylenediamine + O2 -> ? + H2O [Zouari 1987]; pyrogallol + O2 -> ? [Zouari 1987]; quinol + O2 -> ? + H2O [Zouari 1987]; ferrocyanide + O2 -> ? [Marbach 1984]
Inhibitors (-) in Botrytis cinerea: azide [Zouari 1987]; CN- [Zouari 1987]; diethyldithiocarbamate [Zouari 1987]
KM in Botrytis cinerea: 0.133 mM for O2 (laccase 1) [Zouari 1987]; 0.533 mM for O2 (laccase 2) [Zouari 1987]; 0.25 mM for O2 (extracellular enzyme) [Gigi 1981]; 0.37 mM for O2 (intracellular enzyme) [Gigi 1981]
Specific activity in Botrytis cinerea: 1.66-28.67 µmol/min/mg (micromol O2/min/mg depending on organism and isozyme) [Zouari 1987]; depending on isozyme, substrate and pH [Gigi 1981]; 5778 µmol/min/mg [Gigi 1981]
Function in Botrytis cinerea: physiological function (survival of the fungal hyphomycete in the presence of the toxic compounds produced by host plants) [Forootanfar 2016]
Localisation in Botrytis cinerea: extracellular [Marbach 1984, Gigi 1981]
Post-translational modification in Botrytis cinerea: glycoprotein (sugar content laccase 1: 86%, laccase 2: 91%) [Zouari 1987]; glycoprotein (sugar content laccase I: 80%, laccase II: 70%, both containing arabinose, xylose, mannose, galactose, glucose) [Marbach 1984]; glycoprotein (sugar content 65-77% depending on method of analysis) [Gigi 1981]
Subunits in Botrytis cinerea: oligomer (x * 72400, SDS-PAGE, probably anomalous migration on SDS-gels) [Zouari 1987]
Molecular weight in Botrytis cinerea: 72400 Da (x * 72400, SDS-PAGE, probably anomalous migration on SDS-gels) [Zouari 1987]; 96000-110000 Da (gel filtration, electrophoresis results in 72400 Da) [Zouari 1987]; 35500-38000 Da (laccase I and II, ultracentrifugation, enzymes differ in amino acid composition) [Marbach 1984]; 35500-38000 Da (gallic acid induced isozyme, sedimentation and diffusion data) [Gigi 1981]; 74000 Da [Forootanfar 2016]
pH optimum in Botrytis cinerea: 2.5-3 (laccase 1) [Zouari 1987]; 4 (laccase 2) [Zouari 1987]; 4.5 [Gigi 1981]
pH range in Botrytis cinerea: 5 (decline of activity above) [Zouari 1987]
Temperature optimum in Botrytis cinerea: 55 °C (laccase 1) [Zouari 1987]; 60 °C (laccase 2) [Zouari 1987]
pI in Botrytis cinerea: 4 [Forootanfar 2016]
Thermal stability in Botrytis cinerea: laccase 2 has higher thermostability than laccase 1 [Zouari 1987]; 45 °C (stable at) [Gigi 1981]; 53 °C (half life 220 sec) [Gigi 1981]
Storage in Botrytis cinerea: -20°C, several months stable [Zouari 1987]

Protein in Agaricus bisporus: studied in [Wood 1980, Hajdok 2009]
Reaction and mechanism in Agaricus bisporus: 4 benzenediol + O2 = 4 benzosemiquinone + 2 H2O (catalytic reaction mechanism, modelling, overview) [Hajdok 2009]
Substrates and products in Agaricus bisporus: 1-naphthol + O2 -> ? + H2O [Wood 1980]; 2 catechol + O2 -> 2 6-hydroxycyclohexa-2,4-dienone + 2 H2O [Wood 1980]; 4-phenylenediamine + O2 <=> ? [Wood 1980]; ascorbate + O2 -> ? [Wood 1980]; gallic acid + O2 -> ? [Wood 1980]; overview [Wood 1980]; diphenols not substrates [Wood 1980]; pyrogallol + O2 -> ? [Wood 1980]; (4a'S)-2',3',6',7'-tetrahydroxy-1,1'',3,3''-tetramethyl-4a',9a'-dihydro-2H,2''H-dispiro[pyrimidine-5,9'-anthracene-10',5''-pyrimidine]-2,2'',4,4'',6,6''(1H,1''H,3H,3''H)-hexone + O2 -> 2',3',6',7'-tetrahydroxy-1,1'',3,3''-tetramethyldispiro[pyrimidine-5(2H),9'(10'H)-anthracene-10',5''(2''H)-pyrimidine]-2,2'',4,4'',6,6''-(1H,1''H,3H,3''H)-hexone + H2O2 (product: a polycyclic dispiropyrimidinone) [Hajdok 2009]; 2 catechol + O2 -> 2 o-quinone + 2 H2O [Hajdok 2009]; 2,2'-azino-bis(3-ethylbenzothiazoline-6-sulfonic) acid + O2 -> ? [Hajdok 2009]; 4-hydroxy-1,6-dimethylpyridin-2(1H)-one + 3-methoxy-1,2-benzenediol -> 7,8-dihydroxy-6-methoxy-2,3-dimethylbenzofuro[3,2-c]pyridin-1(2H)-one [Hajdok 2009]; 4-hydroxy-1,6-dimethylpyridin-2(1H)-one + 3-methyl-1,2-benzenediol -> 7,8-dihydroxy-2,3,6-trimethyl[1]benzofuro[3,2-c]pyridin-1(2H)-one [Hajdok 2009]; 4-hydroxy-1,6-dimethylpyridin-2(1H)-one + benzenediol -> 7,8-dihydroxy-2,3-dimethyl[1]benzofuro[3,2-c]pyridin-1(2H)-one [Hajdok 2009]; 4-hydroxy-1-thiocoumarin + 3-methoxy-1,2-benzenediol -> 8,9-dihydroxy-10-methoxy-6H-thiochromeno[4,3-b][1]benzofuran-6-one [Hajdok 2009]; 4-hydroxy-1-thiocoumarin + 3-methyl-1,2-benzenediol -> 8,9-dihydroxy-10-methyl-6H-thiochromeno[4,3-b][1]benzofuran-6-one [Hajdok 2009]; 4-hydroxy-1-thiocoumarin + benzenediol -> 8,9-dihydroxy-6H-thiochromeno[4,3-b][1]benzofuran-6-one [Hajdok 2009]; 4-hydroxy-6-methylpyridin-2(1H)-one + 3-methoxy-1,2-benzenediol -> 7,8-dihydroxy-6-methoxy-3-methyl[1]benzofuro[3,2-c]pyridin-1(2H)-one [Hajdok 2009]; 4-hydroxy-6-methylpyridin-2(1H)-one + 3-methyl-1,2-benzenediol -> 7,8-dihydroxy-3,6-dimethyl[1]benzofuro[3,2-c]pyridin-1(2H)-one [Hajdok 2009]; 4-hydroxy-6-methylpyridin-2(1H)-one + benzenediol -> 7,8-dihydroxy-3-methyl[1]benzofuro[3,2-c]pyridin-1(2H)-one [Hajdok 2009]; 4-hydroxyquinolin-2(1H)-one + 3-methoxy-1,2-benzenediol -> 8,9-dihydroxy-10-methoxy[1]benzofuro[3,2-c]quinolin-6(5H)-one [Hajdok 2009]; 4-hydroxyquinolin-2(1H)-one + 3-methyl-1,2-benzenediol -> 8,9-dihydroxy-10-methyl[1]benzofuro[3,2-c]quinolin-6(5H)-one [Hajdok 2009]; 4-hydroxyquinolin-2(1H)-one + benzenediol -> 8,9-dihydroxy[1]benzofuro[3,2-c]quinolin-6(5H)-one [Hajdok 2009]
Substrates and products in Agaricus bisporus: benzenediol + thiobarbituric acid -> 1,1'',3,3''-tetraethyl-2',3',6',7'-tetrahydroxy-2,2''-dithioxo-2H,2''H-dispiro[pyrimidine-5,9'-anthracene-10',5''-pyrimidine]-4,4'',6,6''(1H,1''H,3H,3''H)-tetrone [Hajdok 2009]; N,N-dimethylbarbituric acid + catechol -> 2',3',6',7'-tetrahydroxy-1,1'',3,3''-tetramethyldispiro[pyrimidine-5(2H),9'(10'H)-anthracene-10',5''(2''H)-pyrimidine]-2,2'',4,4'',6,6''-(1H,1''H,3H,3''H)-hexone (product: a polycyclic dispiropyrimidinone) [Hajdok 2009]; o-quinone + N,N-dimethylbarbituric acid -> ? [Hajdok 2009]
Metals and ions in Agaricus bisporus: copper (1.8 gatom per mol) [Wood 1980]
Inhibitors (-) in Agaricus bisporus: azide [Wood 1980]; Cetylpyridinium bromide [Wood 1980]; cetyltrimethylammonium bromide [Wood 1980]; CN- [Wood 1980]
KM in Agaricus bisporus: 0.1 mM for 4-phenylenediamine [Wood 1980]
Specific activity in Agaricus bisporus: 156 µmol/min/mg [Hajdok 2009]
Localisation in Agaricus bisporus: extracellular [Wood 1980]
Source tissue in Agaricus bisporus: culture filtrate [Wood 1980]; commercial preparation [Hajdok 2009]
Post-translational modification in Agaricus bisporus: glycoprotein (sugar content 15%) [Wood 1980]
Subunits in Agaricus bisporus: oligomer (x * 21400-56000, SDS-PAGE) [Wood 1980]
Molecular weight in Agaricus bisporus: 96000-110000 Da (sucrose density gradient centrifugation, gel filtration) [Wood 1980]
pH optimum in Agaricus bisporus: 3.5 (substrate p-phenylenediamine, has two optima: pH 3.5 and 5.6) [Wood 1980]; 5.6 (substrate p-phenylenediamine, has two optima: pH 3.5 and 5.6) [Wood 1980]; 5.6 (substrate guaiacol) [Wood 1980]; 5.6 (substrate N,N'-dimethyl-p-phenylenediamine) [Wood 1980]; 6 (assay at) [Hajdok 2009]
Temperature optimum in Agaricus bisporus: 25 °C (assay at) [Hajdok 2009]
Thermal stability in Agaricus bisporus: 50 °C (half-life 3 h) [Wood 1980]; 60 °C (half-life 40 min) [Wood 1980]; 70 °C (half-life 10 min) [Wood 1980]
Storage in Agaricus bisporus: -20°C, 0.01 M phosphate buffer, pH 7.0, at least 1 year [Wood 1980]
Names used in Agaricus bisporus: benzenediol:O2 oxidoreductase [Hajdok 2009]

Protein in Fusarium solani: studied in [Wu 2010]
Substrates and products in Fusarium solani: 2,2'-azino-bis(3-ethylbenzthiazoline-6-sulfonic acid) + O2 -> ? [Wu 2010]; 2,6-dimethoxyphenol + O2 -> ? (best substrate) [Wu 2010]; catechol + O2 -> ? [Wu 2010]; guaiacol + O2 -> ? [Wu 2010]; syringaldazine + O2 -> ? [Wu 2010]
Metals and ions in Fusarium solani: Hg2+ (130.7% relative activity in the presence of 20 mM Hg2+) [Wu 2010]
Activators (+) in Fusarium solani: SDS (131.1% relative activity in the presence of 2 mM SDS) [Wu 2010]
Inhibitors (-) in Fusarium solani: Ag+ (complete inhibition at 20 mM) [Wu 2010]; Cd2+ (71.1% residual activity at 20 mM) [Wu 2010]; Co2+ (61.9% residual activity at 20 mM) [Wu 2010]; Cr3+ (46.2% residual activity at 20 mM) [Wu 2010]; Cu2+ (68.9% residual activity at 20 mM) [Wu 2010]; dithiothreitol (complete inhibition at 2 mM) [Wu 2010]; EDTA (20.8% residual activity at 20 mM) [Wu 2010]; Fe2+ (4.0% residual activity at 20 mM) [Wu 2010]; Fe3+ (complete inhibition at 20 mM) [Wu 2010]; Mn2+ (49.1% residual activity at 20 mM) [Wu 2010]; NaN3 (complete inhibition at 2 mM) [Wu 2010]; Ni2+ (62% residual activity at 20 mM) [Wu 2010]; Pb2+ (97.2% residual activity at 20 mM) [Wu 2010]; SDS (93.8% residual activity at 20 mM) [Wu 2010]
KM in Fusarium solani: 0.0086 mM for 2,6-dimethoxyphenol (at 30°C in 100 mM sodium tartrate buffer (pH 4.5)) [Wu 2010]; 0.0794 mM for 2,2'-azino-bis(3-ethylbenzthiazoline-6-sulfonic acid) (at 30°C in 100 mM sodium tartrate buffer (pH 4.5)) [Wu 2010]; 2.657 mM for guaiacol (at 30°C in 100 mM sodium tartrate buffer (pH 4.5)) [Wu 2010]; 3.434 mM for catechol (at 30°C in 100 mM sodium tartrate buffer (pH 4.5)) [Wu 2010]
kcat in Fusarium solani: 28.4 s-1 for guaiacol (at 30°C in 100 mM sodium tartrate buffer (pH 4.5)) [Wu 2010]; 44.9 s-1 for catechol (at 30°C in 100 mM sodium tartrate buffer (pH 4.5)) [Wu 2010]; 107.1 s-1 for 2,2'-azino-bis(3-ethylbenzthiazoline-6-sulfonic acid) (at 30°C in 100 mM sodium tartrate buffer (pH 4.5)) [Wu 2010]; 121 s-1 for 2,6-dimethoxyphenol (at 30°C in 100 mM sodium tartrate buffer (pH 4.5)) [Wu 2010]
kcat/KM in Fusarium solani: 11 mM-1 s-1 for guaiacol (at 30°C in 100 mM sodium tartrate buffer (pH 4.5)) [Wu 2010]; 13 mM-1 s-1 for catechol (at 30°C in 100 mM sodium tartrate buffer (pH 4.5)) [Wu 2010]; 1300 mM-1 s-1 for 2,2'-azino-bis(3-ethylbenzthiazoline-6-sulfonic acid) (at 30°C in 100 mM sodium tartrate buffer (pH 4.5)) [Wu 2010]; 14000 mM-1 s-1 for 2,6-dimethoxyphenol (at 30°C in 100 mM sodium tartrate buffer (pH 4.5)) [Wu 2010]
Specific activity in Fusarium solani: 5.19 µmol/min/mg (crude culture, at 30°C, pH 4.5) [Wu 2010]; 358.7 µmol/min/mg (after 69.1fold purification, at 30°C, pH 4.5) [Wu 2010]
Localisation in Fusarium solani: extracellular [Wu 2010]
Post-translational modification in Fusarium solani: glycoprotein [Wu 2010]
Subunits in Fusarium solani: monomer (1 * 72000, native PAGE) [Wu 2010]
Molecular weight in Fusarium solani: 72000 Da (SDSPAGE) [Wu 2010]
pH optimum in Fusarium solani: 3 [Wu 2010]
pH range in Fusarium solani: 2-12 (the purified laccase maintains stable at pH 3.0-11.0. The enzyme remains active at pH values from 3.0 to 12.0, and its activity at pH 2.0 and 12.0 are 56.6% and 85.5% of that at pH 7.0, respectively) [Wu 2010]
Temperature optimum in Fusarium solani: 70 °C [Wu 2010]
Thermal stability in Fusarium solani: 50-70 °C (the enzyme retains activity after incubation at 50°C for 1 h, but the activity sharply decreases when the temperature is increased to 60°C and almost no activity is detected at 70°C. The laccase can still oxidize 2,2'-azino-bis(3-ethylbenzthiazoline-6-sulfonic acid) when incubated at 70°C for 5 min, but when the enzyme is incubated under the same condition without substrate, it loses almost all its activity) [Wu 2010]
Organic solvents in Fusarium solani: Acetone (the laccase retains about 60% of its activity in the presence of 5% (v/v) acetone) [Wu 2010]; acetonitrile (the laccase retains about 75% of its activity in the presence of 5% (v/v) acetonitrile) [Wu 2010]; DMSO (the laccase retains about 70% of its activity in the presence of 5% (v/v) DMSO) [Wu 2010]; Ethanol (the laccase retains about 75% of its activity in the presence of 5% (v/v) ethanol) [Wu 2010]; Methanol (the laccase retains more than 75-80% of its activity in the presence of 5% (v/v) methanol) [Wu 2010]
Purification in Fusarium solani: HiTrap DEAE column chromatography and Sephacryl S-200 gel filtration [Wu 2010]
Names used in Fusarium solani: benzenediol: oxygen oxidoreductase [Wu 2010]

Protein in Bacillus tequilensis: studied in [Sondhi 2014, Guan 2018]
Substrates and products in Bacillus tequilensis: 2,2'-azino-bis-(3-ethylbenzthiazoline-6-sulfonic acid) + O2 -> ? [Sondhi 2014]; 2,6-dimethoxyphenol + O2 -> ? [Sondhi 2014]; alpha-naphthol + O2 -> ? [Sondhi 2014]; catechol + O2 -> ? [Sondhi 2014]; guaiacol + O2 -> ? [Sondhi 2014]; L-DOPA + O2 -> ? [Sondhi 2014]; poorly oxidizes m-phenols (resorcinol) and shows no activity towards tyrosine [Sondhi 2014]; p-phenylenediamine + O2 -> ? [Sondhi 2014]; pyrogallol + O2 -> ? [Sondhi 2014]; syringaldazine + O2 -> ? [Sondhi 2014]
Metals and ions in Bacillus tequilensis: Co2+ (5.0 mM, increased activity to 150%) [Sondhi 2014]; Cu2+ (5.0 mM, increased activity to 126%) [Sondhi 2014]; copper (multicopper enzyme) [Guan 2018]
Inhibitors (-) in Bacillus tequilensis: 2-mercaptoethanol (1 mM, complete inactivation) [Sondhi 2014]; cysteine (5 mM, 92% loss of activity) [Sondhi 2014]; Diethylenetriaminepentaacetic acid (10 mM, 76% loss of activity) [Sondhi 2014]; dithiothreitol (5 mM, complete inactivation. 1 mM, 80% loss of activity) [Sondhi 2014]; EDTA (10 mM, 77% loss of activity) [Sondhi 2014]; Fe2+ (5 mM, 59% loss of activity) [Sondhi 2014]; Hg2+ (1.0 mM, 48% loss of activity) [Sondhi 2014]; Li+ (5 mM, 22% loss of activity) [Sondhi 2014]; Mg2+ (5 mM, 23% loss of activity) [Sondhi 2014]; Mn2+ (5 mM, 21% loss of activity) [Sondhi 2014]; NaN3 (10 mM, 68% loss of activity) [Sondhi 2014]
KM in Bacillus tequilensis: 0.84 mM for 2,6-dimethoxyphenol (pH 8.0, 85°C) [Sondhi 2014]; 1.4 mM for 2,2'-azino-bis-(3-ethylbenzthiazoline-6-sulfonic acid) (pH 8.0, 85°C) [Sondhi 2014]; 3.26 mM for guaiacol (pH 8.0, 85°C) [Sondhi 2014]
kcat in Bacillus tequilensis: 62.96 s-1 for guaiacol (pH 8.0, 85°C) [Sondhi 2014]; 67.04 s-1 for 2,2'-azino-bis-(3-ethylbenzthiazoline-6-sulfonic acid) (pH 8.0, 85°C) [Sondhi 2014]; 73.15 s-1 for 2,6-dimethoxyphenol (pH 8.0, 85°C) [Sondhi 2014]
kcat/KM in Bacillus tequilensis: 19.34 mM-1 s-1 for guaiacol (pH 8.0, 85°C) [Sondhi 2014]; 47.82 mM-1 s-1 for 2,2'-azino-bis-(3-ethylbenzthiazoline-6-sulfonic acid) (pH 8.0, 85°C) [Sondhi 2014]; 87.05 mM-1 s-1 for 2,6-dimethoxyphenol (pH 8.0, 85°C) [Sondhi 2014]
Localisation in Bacillus tequilensis: extracellular [Sondhi 2014, Guan 2018]
Subunits in Bacillus tequilensis: monomer (1 * 32000, SDS-PAGE) [Sondhi 2014]
pH optimum in Bacillus tequilensis: 5.5 (substrate: 2,2'-azino-bis-(3-ethylbenzthiazoline-6-sulfonic acid)) [Sondhi 2014]; 6.5 (substrate: syringaldazine) [Sondhi 2014]; 8 (substrate: 2,6-dimethoxyphenol) [Sondhi 2014]; 8 (substrate: guaiacol) [Sondhi 2014]
Temperature optimum in Bacillus tequilensis: 85 °C [Sondhi 2014]
Temperature range in Bacillus tequilensis: 65-100 °C (65°C: about 50% of maximal activity, 100°C: about 50% of maximal activity) [Sondhi 2014]
pH stability in Bacillus tequilensis: 9 (24 h, the enzyme retains 75% of its activity) [Sondhi 2014]
Thermal stability in Bacillus tequilensis: 65 °C (24 h, completely stable) [Sondhi 2014]; 75 °C (half-life: 4 h) [Sondhi 2014]; 80 °C (half-life: 3 h) [Sondhi 2014]; 85 °C (half-life: 1 h) [Sondhi 2014]
Stability in Bacillus tequilensis: the enzyme is stable in the presence of cationic and anionic detergents. In the presence of non-ionic detergents, the enzyme is stable at lower concentrations [Sondhi 2014]
Application in Bacillus tequilensis: pulp biobleaching [Guan 2018]
Names used in Bacillus tequilensis: SN4LAC [Sondhi 2014]; Benzenediol:oxygen oxidoreductase [Guan 2018]

Protein in Mycetinis scorodonius: studied in [Jeon 2017]
Substrates and products in Mycetinis scorodonius: 2,2'-azino-bis-(3-ethylbenzthiazoline-6-sulfonic acid) + O2 -> ? [Jeon 2017]; 2,6-dimethoxyphenol + O2 -> ? [Jeon 2017]; guaiacol + O2 -> ? [Jeon 2017]; the enzyme decolorizes Congo red, Malachite green, Crystal violet, and Methylene green dyes at various decolorization rates of 63-90% without the addition of an expensive mediator [Jeon 2017]
Metals and ions in Mycetinis scorodonius: Cu2+ (the enzyme contains 1 mol of Fe and Zn and 2 mol of Cu per mol of protein) [Jeon 2017]; Fe2+ (the enzyme contains 1 mol of Fe and Zn and 2 mol of Cu per mol of protein) [Jeon 2017]; Zn2+ (the enzyme contains 1 mol of Fe and Zn and 2 mol of Cu per mol of protein) [Jeon 2017]
Inhibitors (-) in Mycetinis scorodonius: 2-mercaptoethanol (1 mM, 97% inhibition) [Jeon 2017]; Ba2+ (10 mM, 59% inhibition) [Jeon 2017]; Ca2+ (10 mM, 80% inhibition) [Jeon 2017]; Co2+ (10 mM, 55% inhibition) [Jeon 2017]; Cu2+ (10 mM, 61% inhibition) [Jeon 2017]; dithiothreitol (1 mM, 100% inhibition) [Jeon 2017]; EDTA (10 mM, 6% inhibition) [Jeon 2017]; Fe2+ (1 mM, complete inhibition) [Jeon 2017]; L-cysteine (1 mM, 100% inhibition) [Jeon 2017]; Mg2+ (10 mM, 66% inhibition) [Jeon 2017]; Mn2+ (10 mM, 72% inhibition) [Jeon 2017]; NaN3 (1 mM, 98% inhibition) [Jeon 2017]; Ni2+ (10 mM, 68% inhibition) [Jeon 2017]; p-coumaric acid (1 mM, 48% inhibition) [Jeon 2017]; SDS (1 mM, 43% inhibition) [Jeon 2017]; tropolone (1 mM, 78% inhibition) [Jeon 2017]; Zn2+ (10 mM, 88% inhibition) [Jeon 2017]
KM in Mycetinis scorodonius: 0.027 mM for 2,2'-azino-bis-(3-ethylbenzthiazoline-6-sulfonic acid) (pH 3.4, 70°C) [Jeon 2017]; 0.602 mM for 2,6-dimethoxyphenol (pH and temperature not specified in the publication) [Jeon 2017]; 2.772 mM for guaiacol (pH and temperature not specified in the publication) [Jeon 2017]
kcat in Mycetinis scorodonius: 68 s-1 for 2,6-dimethoxyphenol (pH and temperature not specified in the publication) [Jeon 2017]; 72 s-1 for 2,2'-azino-bis-(3-ethylbenzthiazoline-6-sulfonic acid) (pH 3.4, 70°C) [Jeon 2017]; 226 s-1 for guaiacol (pH and temperature not specified in the publication) [Jeon 2017]
kcat/KM in Mycetinis scorodonius: 81 mM-1 s-1 for guaiacol (pH and temperature not specified in the publication) [Jeon 2017]; 113 mM-1 s-1 for 2,6-dimethoxyphenol (pH and temperature not specified in the publication) [Jeon 2017]; 2609 mM-1 s-1 for 2,2'-azino-bis-(3-ethylbenzthiazoline-6-sulfonic acid) (pH 3.4, 70°C) [Jeon 2017]
Localisation in Mycetinis scorodonius: extracellular [Jeon 2017]
Subunits in Mycetinis scorodonius: x * 67000, SDS-PAGE [Jeon 2017]
pH optimum in Mycetinis scorodonius: 3.4 (substrate: 2,2'-azino-bis-(3-ethylbenzthiazoline-6-sulfonic acid)) [Jeon 2017]; 4 (substrate: guaiacol) [Jeon 2017]; 4.6 (substrate: 2,6-dimethoxyphenol) [Jeon 2017]
pH range in Mycetinis scorodonius: 2.2-4.2 (pH 2.2: about 40% of maximal activity, pH 4.2: about 60% of maximal activity, substrate: 2,2'-azino-bis-(3-ethylbenzthiazoline-6-sulfonic acid)) [Jeon 2017]; 2.2-4.2 (pH 2.2: about 40% of maximal activity, pH 4.2: about 60% of maximal activity, substrate: 2,6-dimethoxyphenol) [Jeon 2017]; 3.5-5.5 (pH 3.5: about 70% of maximal activity, pH 5.5: about 60% of maximal activity, substrate: guaiacol) [Jeon 2017]
Temperature optimum in Mycetinis scorodonius: 75 °C (substrate: 2,2'-azino-bis-(3-ethylbenzthiazoline-6-sulfonic acid)) [Jeon 2017]
Temperature range in Mycetinis scorodonius: 55-90 °C (55°C: about 50% of maximal activity, 90°C: about 45% of maximal activity, substrate: 2,2'-azino-bis-(3-ethylbenzthiazoline-6-sulfonic acid)) [Jeon 2017]
Thermal stability in Mycetinis scorodonius: 70 °C (100 mim, 20% loss of activity) [Jeon 2017]; 75 °C (40 min, enzyme hardly retains any activity) [Jeon 2017]
Stability in Mycetinis scorodonius: the enzyme was stable in the presence of some metal ions such as Ca2+, Cu2+, Ni2+, Mg2+, Mn2+, Ba2+, Co2+, and Zn2+ at 1 mM [Jeon 2017]
Application in Mycetinis scorodonius: degradation (laccase can be efficiently used to decolorize synthetic dye and help in waste water treatment, thermostable and acidophilic laccase that can efficiently decolorize several synthetic dyes without addition of an expensive redox mediator) [Jeon 2017]; environmental protection (laccase can be efficiently used to decolorize synthetic dye and help in waste water treatment, thermostable and acidophilic laccase that can efficiently decolorize several synthetic dyes without addition of an expensive redox mediator) [Jeon 2017]; industry (the enzyme can be usedc in industrial bleaching processes, thermostable and acidophilic laccase that can efficiently decolorize several synthetic dyes without an expensive redox mediator) [Jeon 2017]

References:
[Zouari 1987] Zouari, N.; Romette, J.L.; Thomas, D. Purification and properties of two laccase isoenzymes produced by Botrytis cinerea (1987), Appl. Biochem. Biotechnol., 15, 213-225.
[Marbach 1984] Marbach, I.; Harel, E.; Mayer, A.M. Molecular properties of extracellular Botrytis cinerea laccase (1984), Phytochemistry, 23, 2713-2717.
[Gigi 1981] Gigi, O.; Marbach, I.; Mayer, A.M. Properties of gallic acid-induced extracellular laccase of Botrytis cinerea (1981), Phytochemistry, 20, 1211-1213.
[Wood 1980] Wood, D.A. Production, purification and properties of extracellular laccase of Agaricus bisporus (1980), J. Gen. Microbiol., 117, 327-338.
[Hajdok 2009] Hajdok, S.; Conrad, J.; Leutbecher, H.; Strobel, S.; Schleid, T.; Beifuss, U. The laccase-catalyzed domino reaction between catechols and heterocyclic 1,3-dicarbonyls and the unambiguous structure elucidation of the products by NMR spectroscopy and X-ray crystal structure analysis (2009), J. Org. Chem., 74, 7230-7237.
[Wu 2010] Wu, Y.R.; Luo, Z.H.; Kwok-Kei Chow, R.; Vrijmoed, L.L. Purification and characterization of an extracellular laccase from the anthracene-degrading fungus Fusarium solani MAS2 (2010), Biores. Technol., 101, 9772-9777.
[Rezaei 2017] Rezaei, S.; Shahverdi, A.R.; Faramarzi, M.A. Isolation, one-step affinity purification, and characterization of a polyextremotolerant laccase from the halophilic bacterium Aquisalibacillus elongatus and its application in the delignification of sugar beet pulp (2017), Biores. Technol., 230, 67-75 .
[Forootanfar 2016] Forootanfar, H.; Faramarzi, M.A. Insights into laccase producing organisms, fermentation states, purification strategies, and biotechnological applications (2016), Biotechnol. Prog., 31, 1443-1463 .
[Jeon 2017] Jeon, S.J.; Lim, S.J. Purification and characterization of the laccase involved in dye decolorization by the white-rot fungus Marasmius scorodonius (2017), J. Microbiol. Biotechnol., 27, 1120-1127 .
[Sondhi 2014] Sondhi, S.; Sharma, P.; Saini, S.; Puri, N.; Gupta, N. Purification and characterization of an extracellular, thermo-alkali-stable, metal tolerant laccase from Bacillus tequilensis SN4 (2014), PLoS ONE, 9, e96951 .
[Khatami 2022] Khatami, S.H.; Vakili, O.; Movahedpour, A.; Ghesmati, Z.; Ghasemi, H.; Taheri-Anganeh, M. Laccase Various types and applications (2022), Biotechnol. Appl. Biochem., FEHLT, 0000 .
[Guan 2018] Guan, Z.B.; Luo, Q.; Wang, H.R.; Chen, Y.; Liao, X.R. Bacterial laccases promising biological green tools for industrial applications (2018), Cell. Mol. Life Sci., 75, 3569-3592 .
[Aza 2021] Aza, P.; Molpeceres, G.; Ruiz-Duenas, F.J.; Camarero, S. Heterologous expression, engineering and characterization of a novel laccase of Agrocybe pediades with promising properties as biocatalyst (2021), J. Fungi (Basel), 7, 359 .